Pathway figure: Sirt1-Notch interaction in lipopolysaccharide (LPS)-induced macrophages
Paper: Acetylation-Dependent Regulation of Notch Signaling in Macrophages by SIRT1 Affects Sepsis Development. Xiaozhi Bai, et al. Front Immunol. 2018;9:762. PMC5949384, F9
Candidate Homo sapiens genes, from OCR of the figure and alias matching: SIRT1, IRF6, RBPJ, NFKB1

Caption: Sirt1-Notch interaction in lipopolysaccharide (LPS)-induced macrophages. In LPS-induced inflammation, SIRT1 was suppressed, and Notch signaling was activated. SIRT1 caused the deacetylation of intracellular domain of Notch (NICD), which led to NICD degradation and inhibition of Notch signaling. The inactivation of Notch signaling reduced the activation of the NF-κB pathway in inflammation.
